EC 4.2.2.1: hyaluronate lyase (BRENDA) (part 4 of 6)
Reaction: [hyaluronate]n = (4-deoxy-beta-D-gluc-4-enuronosyl)-N-acetyl-D-glucosamine-[hyaluronate]n-m-1 + 2 3-(4-deoxy-beta-D-gluc-4-enuronosyl)-N-acetyl-D-glucosamine + hyaluronate

Specific activity:
- activity in different isolated strains from several sources, overview; Streptococcus pneumoniae [Jedrzejas 2002]
- activity in pharmaceutical preparations; Streptococcus agalactiae [Oettl 2003]
- 0.19 µmol/min/mg (mutant W292A/F343V, in absence of NaCl); Streptococcus pneumoniae [Nukui 2003]
- 136.7 µmol/min/mg (substrate hyaluronan, pH 6.0, 37°C); Neobacillus niacini [Kurata 2015]
- 231.4 µmol/min/mg (wild-type enzyme, in absence of NaCl); Streptococcus pneumoniae [Nukui 2003]
- 297.2 µmol/min/mg (pH 6.5, 37°C); Arthrobacter globiformis [Zhu 2017]
- 3571 µmol/min/mg (purified 92 kDa mature form); Streptococcus agalactiae [Jedrzejas 2000]
- 3680 µmol/min/mg (purified 111 kDa pro-form); Streptococcus agalactiae [Jedrzejas 2000]
- 4.3 µmol/min/mg (mutant W292A, in absence of NaCl); Streptococcus pneumoniae [Nukui 2003]
- 400000 µmol/min/mg (stabilized by addition of 5 mg ovalbumin/mg hyaluronate lyase); Streptococcus agalactiae [Ozegowski 2008]
- 68.9 µmol/min/mg (mutant F343V, in absence of NaCl); Streptococcus pneumoniae [Nukui 2003]
- 7.75 µmol/min/mg; Cutibacterium acnes [Ingham 1979]
- 9.46 µmol/min/mg; Streptococcus pyogenes phage H4489A [Yang 2006]
- 9.62 µmol/min/mg (pH 5.5, 37°C, purified recombinant enzyme); Streptococcus pyogenes phage H4489A [El-Safory 2011]

Function:
- The primary catalytic residues of the enzyme seem to be in the first pocket consisting of Asp170 and Tyr182. Catalytic residues span between the regions containing 135-308 amino acids where both the catalytic pocket has a prominent positively charged residue, structure overview. The collagenous Gly-X-Y motif of the enzyme influences stability and interact with calcium ions suggesting its role in the enzyme regulation; Streptococcus pyogenes phage H4489A [Singh 2014]
- complete catalytic cycle for the degradation of hyaluronan tetrasaccharide catalyzed by the hyaluronate lyase from Spectrococcus pneumonia, overview. Active site residue is tyrosine 408. Quantum mechanical/molecular mechanical and desity calculation and modeling using truncated active site models; Streptococcus pneumoniae [Zheng 2013]
- evolution (the enzyme belongs to PL subfamily 8, which has an overall alpha/alpha + beta architecture); Streptococcus pneumoniae [Zheng 2012, Zheng 2013]
- malfunction (Hyal3 null sperm shows delayed cumulus penetration and reduced acrosomal exocytosis, but full fertility); Mus musculus [Reese 2010]
- malfunction (the enzyme activity is considerably reduced with mutation in the second pocket consisting of Glu295 and Tyr298); Streptococcus pyogenes phage H4489A [Singh 2014]
- physiological function (bacterium employs two distinct variants of hyaluronan lyases. Variant HYL-IB/II is highly active, resulting in complete hyaluronan degradation. It is present in strains of the phylotypes IB and II. Variant HYL-IA has low activity, resulting in incomplete hyaluronan degradation. It is present in type IA strains. Type IA strains are primarily found on the skin surface and associated with acne vulgaris, type IB/II strains are more often associated with soft and deep tissue infections); Cutibacterium acnes [Nazipi 2017]
- physiological function (hyaluronan lyases degrade hyaluronan, an important component of the extracellular matrix, and are involved in microbial spread); Streptococcus agalactiae [Braun 2011]
- physiological function (hyaluronate lyase is proposed to be one of the key bacteriophage-encoded virulence factors. The Gly-X-Y motif of HylP has a regulatory role for enzyme function); Streptococcus pyogenes phage H4489A [Singh 2014]
- physiological function (in general, neutral-active or reproductive hyaluronidases, i.e. hyases, exemplified by sperm adhesion molecule 1, SPAM1, are responsible for hyaluronan digestion in the egg vestments and for sperm-zona binding, but murine SPAM1 has acidic activity. Presence of HYAL3 in mouse sperm where it contributes to hyase activity at pH 3, 4 and 7 as well as to cumulus penetration and the induction of the acrosome reaction); Mus musculus [Reese 2010]
- physiological function (in general, neutral-active or reproductive hyaluronidases, i.e. hyases, exemplified by sperm adhesion molecule 1, SPAM1, are responsible for hyaluronan digestion in the egg vestments and for sperm-zona binding. Presence of HYAL3 in human sperm where it contributes to hyase activity at pH 3, 4 and 7 as well as to cumulus penetration and the induction of the acrosome reaction); Homo sapiens [Reese 2010]
- physiological function (loss of hylB or/and constitutively expressed hylZ has no significant effects on cell growth, lactic acid, and hyaluronan yields. The HylB mutant strain produces hyaluronan with an 18 % increase in molecular weight); Streptococcus equi subsp. zooepidemicus [Sun 2015]
- physiological function (major function of the enzyme is to degrade hyaluronic acid); Streptococcus pneumoniae [Zheng 2012, Zheng 2013]
- physiological function (presence of a hot spot region (A144GVVVY149) towards the carboxy terminus of isoform HylP2, which is essential for the acceleration of fibril formation. The hot spot is inherently mutated for valines (A178AMVMY183) in case of isoform HylP. The N-terminal swapped chimeras between these phage hyaluronan lyases (N-HylP2-C-HylP and N-HylP-C-HylP2) or HylP do not form fibrils at acidic pH. Seeding of prefibrils of HylP2 recompenses nucleation and leads to fibrillation in N-HylP-C-HylP2. The V147A mutation in the hot spot region abolishes fibril formation in HylP2. The M179V and M181V double mutations in the hot spot region of HylP leads to fibrillation with the seeding of prefibrils. Fibrillation in isoform HylP2 is initiated by the N-terminus, but may be accelerated by the conserved hot spot region in the C-terminus. A collagenous (Gly-X-Y)10 motif in the N-terminus and a mutated hot spot region in the C-terminus of isoform HylP affect fibrillar nucleation and acceleration, respectively); Streptococcus pyogenes phage [Shukla 2015]
- physiological function (produced during infection of horses); Streptococcus equi subsp. equi 4047 [Lindsay 2009]
- physiological function (screening of 50 isolates from the three major clonal complexes found in North America (sequence types ST 1, ST25, and ST28) known to differ in their degree of virulence. All but one ST1 isolates (high virulence) are devoid of hyaluronate lyase activity whereas all ST25 (intermediate virulence) and ST28 (low virulence) isolates possess the activity); Streptococcus suis [Haas 2015]

Expression:
- expression level of hylB is growth-phase dependent; Streptococcus equi subsp. zooepidemicus [Sun 2015]

Localisation:
- although Hyal-1 is active only in intracellular space in vivo, a certain amount of the enzyme is secreted to extracellular space. This extracellular Hyal-1 is incorporated by cells and such uptake of Hyal-1 is, in part, involved in the intracellular degradation of hyaluronic acid; Homo sapiens [Harada 2007]
- differential localization of sperm isozymes, pH-dependent, overview; Mus musculus [Reese 2010]
- acrosome; Mus musculus [Reese 2010]
- cell surface; Streptococcus pneumoniae, Streptococcus agalactiae, Homo sapiens [Akhtar 2004, Rigden 2006a, Harada 2007]
- cell wall (the enzyme is anchored via its carboxy-terminal part to the pneumococcal cell wall by a covalent linkage with peptidoglycan structures); Streptococcus pneumoniae [Jedrzejas 1998b]
- cytosol (enzyme is relaesed only when the pneumolysin causes lysis of the pneumococci); Streptococcus pneumoniae [Hynes 2000]
- extracellular; Staphylococcus aureus, Streptococcus uberis, Streptococcus pneumoniae, Neobacillus niacini [Vesterberg 1968, Arvidson 1983, Hynes 2000, Zheng 2012, Zheng 2013, Kurata 2015]
- extracellular (enzyme is relaesed only when the pneumolysin causes lysis of the pneumococci); Streptococcus pneumoniae [Hynes 2000]
- extracellular (in the bacterial capsule); Streptococcus pyogenes phage H4489A [Baker 2002]
- membrane (Hyal-2 activityis detected in the membrane fraction of cells co-expressing Hyal-2 and CD44); Homo sapiens [Harada 2007]
- membrane (cell surface); Streptococcus pneumoniae [Kelly 2001, Nukui 2003]
- plasma membrane; Mus musculus, Homo sapiens [Reese 2010]
- soluble; Mus musculus [Reese 2010]

Source tissue:
- Hyal3 tissue expreesion pattern, overview; Homo sapiens [Reese 2010]
- Hyal3 tissue expreesionpattern, overview; Mus musculus [Reese 2010]
- wild-type enzyme expression is maximal during mid-exponential growth phase; Staphylococcus aureus [Makris 2004]
- commercial preparation; Streptomyces hyalurolyticus, Pedobacter heparinus, Streptococcus pneumoniae [Okorukwu 2003, Stern 2006, Tao 2017, Kasparova 2018]
- commercial preparation (purified enzyme); Streptococcus agalactiae [Salmen 2005]
- epididymis; Homo sapiens [Reese 2010]
- epididymis (Hyal3 and SPAM1); Mus musculus [Reese 2010]
- sperm (acidic, somatic hyaluronidase 3 exists in two isoforms, and resides on the plasma membrane over the head and midpiece); Homo sapiens [Reese 2010]
- sperm (caput, corpus, and caudal mouse sperm. Acidic, somatic hyaluronidase 3 exists in two isoforms, and resides on the plasma membrane over the head and midpiece); Mus musculus [Reese 2010]
- testis; Homo sapiens [Reese 2010]
- testis (HYAL3, which belongs to the somatic subgroup of hyases, is abundantly expressed in the testis); Mus musculus [Reese 2010]

Post-translational modification:
- proteolytic modification (activation probably by autolytic cleavage); Streptococcus agalactiae [Li 2001b]
- proteolytic modification (autocatalytic conversion to a smaller 92kDa active enzyme form, completely prevented by 2 mM EDTA); Streptococcus agalactiae [Jedrzejas 2000]
- proteolytic modification (the enzyme is synthesized as inactive zymogen in the cell and then secreted and activated by cleavage of the signal peptide); Streptococcus agalactiae [Akhtar 2004]
- proteolytic modification (the enzyme is synthesized as inactive zymogen int he cell and then secreted and activated by cleavage of the signal peptide); Streptococcus pneumoniae [Akhtar 2004]
- side-chain modification; Staphylococcus aureus [Rautela 1973]
- side-chain modification (contains neutral sugars galactose, glucose, and mannose in the ratio 1:3:6. Amino sugars galactosamine and glucosamine, or mannosamine are present in the ratio 1:1); Staphylococcus aureus [Abramson 1973]
- side-chain modification (glycoprotein); Streptococcus sp. [Hill 1976]

Variants:
- C-terminal domain swapped chimeras of SpnHL and SagHL, modified enzyme SpnHLv/SagHLv (where the size of linker connecting the alpha-domain to C-terminal domain is enlarged by two amino acid); Streptococcus pneumoniae [Akhtar 2007]
- N-terminal swapped chimeras between phage hyaluronan lyases HylP and HylP2, i.e. N-HylP2-C-HylP and N-HylP-C-HylP2 or HylP do not form fibrils at acidic pH. Seeding of prefibrils of HylP2 recompenses nucleation and leads to fibrillation in N-HylP-C-HylP2; Streptococcus pyogenes phage [Shukla 2015]
- construction of Hyal3 null mutants; Mus musculus [Reese 2010]
- construction of a fully active truncated enzyme form composed of the catalytic and C-terminal domains; Streptococcus pneumoniae [Rigden 2006a]
- construction of an enzyme deficient strain by allelic relacement knockout of serotype 7; Streptococcus suis [Allen 2004]
- construction of truncated mutants hylp255e1113 and hylp390e1113, HylP enzyme without internal Gly-X-Y motif; Streptococcus pyogenes phage H4489A [Singh 2014]
- inactivation of gene hysA by insertion of ermC, encoding the erythromycin determinant, from plasmid pE194 resulting in mutant strains HL-6, HL-13T, and HL-16T, determination of virulence and pathogenicity of wild-type strain 8325-4, and mutant strains HL-6, HL-13T, and HL-16T, WA250, deficient in regulator agr, and PC1839, deficient in regulator sar, in mice, overview; Staphylococcus aureus [Makris 2004]
- mutation of the catalytic residues Asn429, His479, and Tyr488 inactivates the enzyme; Streptococcus agalactiae [Akhtar 2004]
- A425K site-directed mutagenesis, reduced activity compared to the wild-type enzyme; Streptococcus agalactiae [Pritchard 2000]
- A487S site-directed mutagenesis, unaltered activity compared to the wild-type enzyme; Streptococcus agalactiae [Pritchard 2000]
- D170A site-directed mutagenesis, reduced activity compared to the wild-type enzyme; Streptococcus agalactiae [Pritchard 2000]
- D170E site-directed mutagenesis, slightly reduced activity compared to the wild-type enzyme; Streptococcus agalactiae [Pritchard 2000]
- D170T (site-directed mutagenesis, the mutant shows highly reduced activity compared to the wild-type enzyme); Streptococcus pyogenes phage H4489A [Singh 2014]
- D171A (catalytic mutant, 8% activity); Streptococcus equi subsp. equi 4047 [Lindsay 2009]
- D199V (loss of activity); Streptococcus pyogenes [Hynes 2009]
- D373H site-directed mutagenesis, reduced activity compared to the wild-type enzyme; Streptococcus agalactiae [Pritchard 2000]
- D373H/K466Y/D478Q site-directed mutagenesis, reduced activity compared to the wild-type enzyme; Streptococcus agalactiae [Pritchard 2000]
- D432A site-directed mutagenesis, mutation of a residue in the putative EF hand motif, reduced activity compared to the wild-type enzyme; Streptococcus agalactiae [Pritchard 2000]
- D473E site-directed mutagenesis, reduced activity compared to the wild-type enzyme; Streptococcus agalactiae [Pritchard 2000]
- D473G site-directed mutagenesis, reduced activity compared to the wild-type enzyme; Streptococcus agalactiae [Pritchard 2000]
- D478Q site-directed mutagenesis, reduced activity compared to the wild-type enzyme; Streptococcus agalactiae [Pritchard 2000]
- D494T site-directed mutagenesis, slightly reduced activity compared to the wild-type enzyme; Streptococcus agalactiae [Pritchard 2000]
- D494T/K466Y site-directed mutagenesis, slightly reduced activity compared to the wild-type enzyme; Streptococcus agalactiae [Pritchard 2000]
- D537A site-directed mutagenesis, mutation of a residue in the putative EF hand motif, reduced activity compared to the wild-type enzyme; Streptococcus agalactiae [Pritchard 2000]
- E366S site-directed mutagenesis, reduced activity compared to the wild-type enzyme; Streptococcus agalactiae [Pritchard 2000]
- E366S/G367R site-directed mutagenesis, slightly reduced activity compared to the wild-type enzyme; Streptococcus agalactiae [Pritchard 2000]
- E440V site-directed mutagenesis, mutation of a residue in the putative EF hand motif, slightly reduced activity compared to the wild-type enzyme; Streptococcus agalactiae [Pritchard 2000]
- F343V (site-directed mutagensis, residue of the hydrophobic patch involved in substrate positioning during catalysis, reduced activity, crystallization for structure determination); Streptococcus pneumoniae [Nukui 2003]
- G367R site-directed mutagenesis, reduced activity compared to the wild-type enzyme; Streptococcus agalactiae [Pritchard 2000]
- G434A site-directed mutagenesis, mutation of a residue in the putative EF hand motif, slightly reduced activity compared to the wild-type enzyme; Streptococcus agalactiae [Pritchard 2000]
- G541A site-directed mutagenesis, reduced activity compared to the wild-type enzyme; Streptococcus agalactiae [Pritchard 2000]
- H399A (site-directed mutagenesis, highly reduced activity compared to wild-type enzyme); Streptococcus pneumoniae [Li 2000]
- H399A (the mutant enzyme shows 12% of wild-type enzyme activity); Streptococcus pneumoniae [Akhtar 2004]
- H479A site-directed mutagenesis, inactive mutant; Streptococcus agalactiae [Pritchard 2000]
- H479G site-directed mutagenesis, inactive mutant; Streptococcus agalactiae [Pritchard 2000]
- I544D site-directed mutagenesis, mutation of a residue in the putative EF hand motif, reduced activity compared to the wild-type enzyme; Streptococcus agalactiae [Pritchard 2000]
- K437A site-directed mutagenesis, mutation of a residue in the putative EF hand motif, reduced activity compared to the wild-type enzyme; Streptococcus agalactiae [Pritchard 2000]
- K437A/R542A site-directed mutagenesis, mutation of residues in the putative EF hand motif, reduced activity compared to the wild-type enzyme; Streptococcus agalactiae [Pritchard 2000]
- K466Y site-directed mutagenesis, slightly reduced activity compared to the wild-type enzyme; Streptococcus agalactiae [Pritchard 2000]
- K466Y/D478Q site-directed mutagenesis, reduced activity compared to the wild-type enzyme; Streptococcus agalactiae [Pritchard 2000]
- K466Y/D478Q/K725L/T726W site-directed mutagenesis, reduced activity compared to the wild-type enzyme; Streptococcus agalactiae [Pritchard 2000]
- K725L/T726W site-directed mutagenesis, slightly reduced activity compared to the wild-type enzyme; Streptococcus agalactiae [Pritchard 2000]
- K861E site-directed mutagenesis, slightly reduced activity compared to the wild-type enzyme; Streptococcus agalactiae [Pritchard 2000]
- M179V/M181V (mutations in the hot spot region of HylP, lead to fibrillation with the seeding of prefibrils); Streptococcus pyogenes phage [Shukla 2015]
- M659G/D661K site-directed mutagenesis, reduced activity compared to the wild-type enzyme; Streptococcus agalactiae [Pritchard 2000]
- M659G/D661K/K725L/T726W site-directed mutagenesis, reduced activity compared to the wild-type enzyme; Streptococcus agalactiae [Pritchard 2000]
- N312A site-directed mutagenesis, slightly reduced activity compared to the wild-type enzyme; Streptococcus agalactiae [Pritchard 2000]
- N349A (site-directed mutagenesis, highly reduced activity compared to the wild-type enzyme); Streptococcus pneumoniae [Li 2000]
- N349A (the mutant enzyme shows 6% of wild-type enzyme activity); Streptococcus pneumoniae [Akhtar 2004]
- N370A site-directed mutagenesis, slightly reduced activity compared to the wild-type enzyme; Streptococcus agalactiae [Pritchard 2000]
- N429A site-directed mutagenesis, inactive mutant; Streptococcus agalactiae [Pritchard 2000]
- N580G (site-directed mutagenesis, slightly increased activity compared to wild-type enzyme); Streptococcus pneumoniae [Li 2000]
- N580G (the mutant enzyme shows 115% of wild-type enzyme activity); Streptococcus pneumoniae [Akhtar 2004]
- N660A site-directed mutagenesis, inactive mutant; Streptococcus agalactiae [Pritchard 2000]
- Q295E (site-directed mutagenesis, the mutant shows reduced activity compared to the wild-type enzyme); Streptococcus pyogenes phage H4489A [Singh 2014]
- R243V (site-directed mutagenesis, reduced activity compared to the wild-type enzyme); Streptococcus pneumoniae [Li 2000]
- R243V (the mutant enzyme shows 67% of wild-type enzyme activity); Streptococcus pneumoniae [Akhtar 2004]
- R321L/R322Q site-directed mutagenesis, slightly reduced activity compared to the wild-type enzyme; Streptococcus agalactiae [Pritchard 2000]
- R380Q site-directed mutagenesis, unaltered activity compared to the wild-type enzyme; Streptococcus agalactiae [Pritchard 2000]
- R380Q/A478S site-directed mutagenesis, reduced activity compared to the wild-type enzyme; Streptococcus agalactiae [Pritchard 2000]
- R462A (modeling of site directed mutagenesis simulations of R462A and R462Q. The energetic profiles for the reaction processes are essentially the same as that in wild type enzyme, but the mutation accelerates the overall enzymatic activity. R462A can reduce the barrier height by about 2.8 kcal/mol. The positive charge on the R462 guanidino side chain group plays a negative role in the catalysis); Streptococcus pneumoniae [Li 2015]
- R462Q (modeling of site directed mutagenesis simulations of R462A and R462Q. The energetic profiles for the reaction processes are essentially the same as that in wild type enzyme, but the mutation accelerates the overall enzymatic activity. R462Q can reduce the barrier height by about 2.9 kcal/mol. The positive charge on the R462 guanidino side chain group plays a negative role in the catalysis); Streptococcus pneumoniae [Li 2015]
- R540A site-directed mutagenesis, mutation of a residue in the putative EF hand motif, reduced activity compared to the wild-type enzyme; Streptococcus agalactiae [Pritchard 2000]
- R542A site-directed mutagenesis, mutation of a residue in the putative EF hand motif, reduced activity compared to the wild-type enzyme; Streptococcus agalactiae [Pritchard 2000]
- R546A site-directed mutagenesis, mutation of a residue in the putative EF hand motif, reduced activity compared to the wild-type enzyme; Streptococcus agalactiae [Pritchard 2000]
- S539A site-directed mutagenesis, mutation of a residue in the putative EF hand motif, unaltered activity compared to the wild-type enzyme; Streptococcus agalactiae [Pritchard 2000]
- S545V site-directed mutagenesis, mutation of a residue in the putative EF hand motif, slightly reduced activity compared to the wild-type enzyme; Streptococcus agalactiae [Pritchard 2000]
- V147A (mutation in the hot spot region, abolishes fibril formation in HylP2); Streptococcus pyogenes phage [Shukla 2015]
- V199D (gain of enzymatic activity from a previously inactive protein, numbering based on the sequence of HylA from strain 10403 (M-22)); Streptococcus pyogenes serotype M1 [Hynes 2009]
- V199D (mutant and wild-type protein have no enzymatic activity, numbering based on the sequence of HylA from strain 10403 (M-22)); Streptococcus pyogenes serotype M3 [Hynes 2009]
- W19F (site-directed mutagenesis, denaturation profile with guanidinium hydrochloride is similar to the wild-type enzyme); Streptococcus pyogenes phage H4489A [Singh 2014]
- W291A/W292A (site-directed mutagensis, residues of the hydrophobic patch involved in substrate positioning during catalysis, inactive mutant, crystallization for structure determination); Streptococcus pneumoniae [Nukui 2003]
- W291A/W292A/F343V (site-directed mutagensis, residues of the hydrophobic patch involved in substrate positioning during catalysis, inactive mutant, crystallization for structure determination); Streptococcus pneumoniae [Nukui 2003]
- W292A (site-directed mutagensis, residue of the hydrophobic patch involved in substrate positioning during catalysis, highly reduced activity, crystallization for structure determination); Streptococcus pneumoniae [Nukui 2003]
- W292A/F343V (site-directed mutagensis, residues of the hydrophobic patch involved in substrate positioning during catalysis, highly reduced activity, crystallization for structure determination); Streptococcus pneumoniae [Nukui 2003]
- W371A site-directed mutagenesis, reduced activity compared to the wild-type enzyme; Streptococcus agalactiae [Pritchard 2000]
- W371A/W372A site-directed mutagenesis, inactive mutant; Streptococcus agalactiae [Pritchard 2000]
- W372A site-directed mutagenesis, reduced activity compared to the wild-type enzyme; Streptococcus agalactiae [Pritchard 2000]
- Y182F (site-directed mutagenesis, the mutant shows highly reduced activity compared to the wild-type enzyme); Streptococcus pyogenes phage H4489A [Singh 2014]
- Y183A (catalytic mutant, 13% activity); Streptococcus equi subsp. equi 4047 [Lindsay 2009]
- Y298F (site-directed mutagenesis, the mutant shows reduced activity compared to the wild-type enzyme); Streptococcus pyogenes phage H4489A [Singh 2014]
- Y408F (enzyme substrate complex structure determination by crystallization); Streptococcus pneumoniae [Jedrzejas 2002]
- Y408F (site-directed mutagenesis, inactive mutant); Streptococcus pneumoniae [Li 2000]
- Y408F (the mutant enzyme is inactive); Streptococcus pneumoniae [Akhtar 2004]
- Y484F site-directed mutagenesis, reduced activity compared to the wild-type enzyme; Streptococcus agalactiae [Pritchard 2000]
- Y488F site-directed mutagenesis, inactive mutant; Streptococcus agalactiae [Pritchard 2000]
- Y488L site-directed mutagenesis, inactive mutant; Streptococcus agalactiae [Pritchard 2000]
- Y488T site-directed mutagenesis, inactive mutant; Streptococcus agalactiae [Pritchard 2000]

References:
[Ingham 1979] Ingham, E.; Holland, K.T.; Gowland, G.; Cunliffe, W.J. Purification and partial characterization of hyaluronate lyase (EC 4.2.2.1) from Propionibacterium acnes (1979), J. Gen. Microbiol., 115, 411-418.
[Hill 1976] Hill, J. Purification and properties of streptococcal hyaluronate lyase (1976), Infect. Immun., 14, 726-735.
[Abramson 1973] Abramson, C. Staphylococcal hyaluronate lyase (1973), Contrib. Microbiol. Immunol., 1, 376-389.
[Rautela 1973] Rautela, G.S.; Abramson, C. Crystallization and partial characterization of Staphylococcus aureus hyaluronate lyase (1973), Arch. Biochem. Biophys., 158, 687-694.
[Vesterberg 1968] Vesterberg, O. Studies on extracellular proteins from Staphylococcus aureus. 3. Investigations on the heterogeneity of hyaluronate lyase using the method of isoelectric focusing (1968), Biochim. Biophys. Acta, 168, 218-227.
[Arvidson 1983] Arvidson, S.O. Extracellular enzymes from Staphylococcus aureus (1983), Staphylococci and Staphylococcal infections (Easmon, C. S. F. ; Adlam, C. , ed. ), 2, 745-808.
[Jedrzejas 1998b] Jedrzejas, M.J.; Mewbourne, R.B.; Chantalat, L.; McPherson, D.T. Expression and purification of Streptococcus pneumoniae hyaluronate lyase from Escherichia coli (1998), Protein Expr. Purif., 13, 83-89.
[Okorukwu 2003] Okorukwu, O.; Vercruysse, K.P. Effects of ascorbic acid and analogs on the activity of testicular hyaluronidase and hyaluronan lyase on hyaluronan (2003), J. Enzyme Inhib. Med. Chem., 18, 377-382.
[Jedrzejas 2000] Jedrzejas, M.J.; Chantalat, L. Structural studies of streptococcus agalactiae hyaluronate lyase (2000), Acta Crystallogr. Sect. D, 56, 460-463.
[Baker 2002] Baker, J.R.; Dong, S.; Pritchard, D.G. The hyaluronan lyase of Streptococcus pyogenes bacteriophage H4489A (2002), Biochem. J., 365, 317-322.
[Li 2000] Li, S.; Kelly, S.J.; Lamani, E.; Ferraroni, M.; Jedrzejas, M.J. Structural basis of hyaluronan degradation by Streptococcus pneumoniae hyaluronate lyase (2000), EMBO J., 19, 1228-1240.
[Oettl 2003] Oettl, M.; Hoechstetter, J.; Asen, I.; Bernhardt, G.; Buschauer, A. Comparative characterization of bovine testicular hyaluronidase and a hyaluronate lyase from Streptococcus agalactiae in pharmaceutical preparations (2003), Eur. J. Pharm. Sci., 18, 267-277.
[Hynes 2000] Hynes, W.L.; Walton, S.L. Hyaluronidases of Gram-positive bacteria (2000), FEMS Microbiol. Lett., 183, 201-207.
[Kelly 2001] Kelly, S.J.; Taylor, K.B.; Li, S.; Jedrzejas, M.J. Kinetic properties of Streptococcus pneumoniae hyaluronate lyase (2001), Glycobiology, 11, 297-304.
[Li 2001b] Li, S.; Jedrzejas, M.J. Hyaluronan binding and degradation by Streptococcus agalactiae hyaluronate lyase (2001), J. Biol. Chem., 276, 41407-41416.
[Jedrzejas 2002] Jedrzejas, M.J.; Mello, L.V.; de Groot, B.L.; Li, S. Mechanism of hyaluronan degradation by Streptococcus pneumoniae hyaluronate lyase. Structures of complexes with the substrate (2002), J. Biol. Chem., 277, 28287-28297.
[Nukui 2003] Nukui, M.; Taylor, K.B.; McPherson, D.T.; Shigenaga, M.K.; Jedrzejas, M.J. The function of hydrophobic residues in the catalytic cleft of Streptococcus pneumoniae hyaluronate lyase. Kinetic characterization of mutant enzyme forms (2003), J. Biol. Chem., 278, 3079-3088.
[Pritchard 2000] Pritchard, D.G.; Trent, J.O.; Zhang, P.; Egan, M.L.; Baker, J.R. Characterization of the active site of group B streptococcal hyaluronan lyase (2000), Proteins Struct. Funct. Genet., 40, 126-134.
[Stern 2006] Stern, R.; Jedrzejas, M.J. Hyaluronidases: their genomics, structures, and mechanisms of action (2006), Chem. Rev., 106, 818-839.
[Akhtar 2004] Akhtar, M.S.; Bhakuni, V. Streptococcus pneumoniae hyaluronate lyase: an overview (2004), Curr. Sci., 86, 285-295.
[Rigden 2006a] Rigden, D.J.; Littlejohn, J.E.; Joshi, H.V.; de Groot, B.L.; Jedrzejas, M.J. Alternate structural conformations of Streptococcus pneumoniae hyaluronan lyase: insights into enzyme flexibility and underlying molecular mechanism of action (2006), J. Mol. Biol., 358, 1165-1178.
[Allen 2004] Allen, A.G.; Lindsay, H.; Seilly, D.; Bolitho, S.; Peters, S.E.; Maskell, D.J. Identification and characterisation of hyaluronate lyase from Streptococcus suis (2004), Microb. Pathog., 36, 327-335.
[Makris 2004] Makris, G.; Wright, J.D.; Ingham, E.; Holland, K.T. The hyaluronate lyase of Staphylococcus aureus - a virulence factor? (2004), Microbiology, 150, 2005-2013.
[Salmen 2005] Salmen, S.; Hoechstetter, J.; Kaesbauer, C.; Paper, D.H.; Bernhardt, G.; Buschauer, A. Sulphated oligosaccharides as inhibitors of hyaluronidases from bovine testis, bee venom and Streptococcus agalactiae (2005), Planta Med., 71, 727-732.
[Akhtar 2007] Akhtar, M.S.; Bhakuni, V. Role of ionic interactions and linker in the domain interaction and modulation of functional activity of hyaluronate lyases (2007), Biochem. Biophys. Res. Commun., 353, 286-292.
[Yang 2006] Yang, P.; Lee, C. Purification of recombinant hyaluronan lyase of Streptococcus pyogenes bacteriophage H4489A expressed in Escherichia coli and its application for the specific determination of hyaluronan concentration (2006), Carbohydr. Polym., 65, 159-164.
[Harada 2007] Harada, H.; Takahashi, M. CD44-dependent intracellular and extracellular catabolism of hyaluronic acid by hyaluronidase-1 and -2 (2007), J. Biol. Chem., 282, 5597-5607.
[Ozegowski 2008] Ozegowski, J.H.; Presselt, N.; Haertl, A.; Bocker, T.; Saenger, J.; Schmidt, A.; Willing, K.; Mueller, P.J. Anti-atherosclerotic effect of microbial hyaluronate lyase from group B streptococci (2008), Pharmazie, 63, 601-605.
[Hynes 2009] Hynes, W.; Johnson, C.; Stokes, M. A single nucleotide mutation results in loss of enzymatic activity in the hyaluronate lyase gene of Streptococcus pyogenes (2009), Microb. Pathog., 47, 308-313.
[Lindsay 2009] Lindsay, A.M.; Zhang, M.; Mitchell, Z.; Holden, M.T.; Waller, A.S.; Sutcliffe, I.C.; Black, G.W. The Streptococcus equi prophage-encoded protein SEQ2045 is a hyaluronan-specific hyaluronate lyase that is produced during equine infection (2009), Microbiology, 155, 443-449.
[El-Safory 2011] El-Safory, N.; Lee, G.; Lee, C. Characterization of hyaluronate lyase from Streptococcus pyogenes bacteriophage H4489A (2011), Carbohydr. Polym., 84, 1182-1191.
[Braun 2011] Braun, S.; Botzki, A.; Salmen, S.; Textor, C.; Bernhardt, G.; Dove, S.; Buschauer, A. Design of benzimidazole- and benzoxazole-2-thione derivatives as inhibitors of bacterial hyaluronan lyase (2011), Eur. J. Med. Chem., 46, 4419-4429.
[Reese 2010] Reese, K.L.; Aravindan, R.G.; Griffiths, G.S.; Shao, M.; Wang, Y.; Galileo, D.S.; Atmuri, V.; Triggs-Raine, B.L.; Martin-Deleon, P.A. Acidic hyaluronidase activity is present in mouse sperm and is reduced in the absence of SPAM1: evidence for a role for hyaluronidase 3 in mouse and human sperm (2010), Mol. Reprod. Dev., 77, 759-772.
[Singh 2014] Singh, S.K.; Malhotra, S.; Akhtar, M.S. Characterization of hyaluronic acid specific hyaluronate lyase (HylP) from Streptococcus pyogenes (2014), Biochimie, 102, 203-210.
[Zheng 2012] Zheng, M.; Zhang, H.; Xu, D. Initial events in the degradation of hyaluronan catalyzed by hyaluronate lyase from Spectrococcus pneumoniae: QM/MM simulation (2012), J. Phys. Chem. B, 116, 11166-11172.
[Zheng 2013] Zheng, M.; Xu, D. Catalytic mechanism of hyaluronate lyase from Spectrococcus pneumonia: quantum mechanical/molecular mechanical and density functional theory studies (2013), J. Phys. Chem. B, 117, 10161-10172.
[Zhu 2017] Zhu, C.; Zhang, J.; Li, L.; Zhang, J.; Jiang, Y.; Shen, Z.; Guan, H.; Jiang, X. Purification and characterization of hyaluronate lyase from Arthrobacter globiformis A152 (2017), Appl. Biochem. Biotechnol., 182, 216-228 .
[Haas 2015] Haas, B.; Vaillancourt, K.; Bonifait, L.; Gottschalk, M.; Grenier, D. Hyaluronate lyase activity of Streptococcus suis serotype 2 and modulatory effects of hyaluronic acid on the bacteriums virulence properties (2015), BMC Res. Notes, 8, 722 .
[Tao 2017] Tao, L.; Song, F.; Xu, N.; Li, D.; Linhardt, R.J.; Zhang, Z. New insights into the action of bacterial chondroitinase AC I and hyaluronidase on hyaluronic acid (2017), Carbohydr. Polym., 158, 85-92 .
[Sun 2015] Sun, X.; Wang, Z.; Bi, Y.; Wang, Y.; Liu, H. Genetic and functional characterization of the hyaluronate lyase HylB and the beta-N-acetylglucosaminidase HylZ in Streptococcus zooepidemicus (2015), Curr. Microbiol., 70, 35-42 .
[Li 2015] Li, F.; Xu, D. Functional role of R462 in the degradation of hyaluronan catalyzed by hyaluronate lyase from Streptococcus pneumoniae (2015), J. Mol. Model., 21, 196 .
[Kurata 2015] Kurata, A.; Matsumoto, M.; Kobayashi, T.; Deguchi, S.; Kishimoto, N. Hyaluronate lyase of a deep-sea Bacillus niacini (2015), Mar. Biotechnol., 17, 277-284 .
[Nazipi 2017] Nazipi, S.; Stodkilde-Jorgensen, K.; Scavenius, C.; Brueggemann, H. The skin bacterium Propionibacterium acnes employs two variants of hyaluronate lyase with distinct properties (2017), Microorganisms, 5, 57 .
[Kasparova 2018] Kasparova, J.; Korecka, L.; Pepeliaev, S.; Bilkova, Z.; Smirnou, D.; Velebny, V.; Ceslova, L. Magnetic macroporous bead cellulose functionalised with recombinant hyaluronan lyase for controllable hyaluronan fragmentation (2018), Process Biochem., 72, 105-111 .
[Shukla 2015] Shukla, H.; Singh, S.; Singh, A.; Mitra, K.; Akhtar, M. The C-terminus hot spot region helps in the fibril formation of bacteriophage-associated hyaluronate lyase (HylP2) (2015), Sci. Rep., 5, 14429 .